5 reactions in ModelSEED biochemistry, ordered through shared intermediates.

1. Acceptor + Citronellols <=> Citronellals + Donor-H2
  citronellol dehydrogenase, rxn22226; EC 1.1.99.-
2. H2O + Acceptor + Citronellals <=> H+ + Citronellates + Donor-H2
  citronellal dehydrogenase, rxn22227; EC 1.1.-.-
3. ATP + CoA + Citronellates <=> PPi + AMP + Citronellyl-CoA
  citronellyl-CoA ligase, rxn22228; EC 6.2.1.-; dG'0 -2.8 +/- 0.4 kcal/mol (eQuilibrator)
4. Citronellyl-CoA + Acceptor <=> trans-Geranyl-CoA + Donor-H2
  citronellyl-CoA dehydrogenase, rxn22229; EC 1.3.99.-
5. Citronellyl-CoA + ETF-Oxidized <=> trans-Geranyl-CoA + ETF-Reduced
  unnamed reaction, rxn45811

The MetaCyc pathway above is citronellol degradation.
Classes: Terpenoid Degradation; Secondary Metabolite Degradation; Degradation/Utilization/Assimilation